Parvg: innate immunity interactions
Curated in InnateDB. Organism: Mus musculus.

Complex of 291 interactors (physical association; G3bp1 rna, Mug1 rna, Sepsecs rna, Kif24 rna, Rtn3 rna, Tmem210 rna, Bpifb5 rna, Bcas1 rna, Mamld1 rna, 4933411K16Rik rna, Mfge8 rna, Tead3 rna, Cope rna, P4htm rna, Dnttip1 rna, Rab11fip2 rna, Dnajc10 rna, Src rna, Fbxo28 rna, Fstl4 rna, Mrpl15 rna, Zc3h10 rna, Mob3b rna, Mt4 rna, Bdkrb1 rna, Hmox1 rna, 6030452D12Rik rna, Ubr3 rna, Ikbke rna, Ctnna1 rna, Dcaf7 rna, Kndc1 rna, Camk1g rna, Dcaf5 rna, Hira rna, Ranbp2 rna, Kpnb1 rna, Mink1 rna, BC025446 rna, 1700019G17Rik rna, Ddx17 rna, Taar9 rna, Pgf rna, Mapk8ip2 rna, Rps2 rna, Slc25a4 rna, Chid1 rna, Slc25a1 rna, Pycrl rna, Tmprss3 rna, Gm6460 rna, Draxin rna, Tnxb rna, Fus rna, Rangap1 rna, Stk17b rna, Gtpbp6 rna, Fgfr4 rna, Miox rna, 2310061C15Rik rna, Tnrc6c rna, Nlrc5 rna, Epn1 rna, Dlst rna, Neu1 rna, Asb13 rna, Rere rna, Luc7l2 rna, Srsf1 rna, Ccnc rna, Ebf4 rna, Chd4 rna, Mknk2 rna, Hadh rna, Scarf2 rna, 2310036O22Rik rna, Acsf2 rna, Cxcr4 rna, Ddi2 rna, Mtch2 rna, Zfp692 rna, Ifngr2 rna, March6 rna, Rundc3a rna, Snhg3 rna, Kpna2 rna, Sox15 rna, BC005537 rna, Hdac10 rna, Pcsk7 rna, Npm3 rna, Pfkl rna, Gabarap rna, Serpina10 rna, Ddx51 rna, Sdk2 rna, Csnk1g2 rna, Pi4ka rna, Rnf115 rna, Sumo3 rna, Gnpat rna, Masp2 rna, Tbrg4 rna, Vamp2 rna, Sdf2l1 rna, Alg9 rna, Cth rna, Parvg rna, Tssk5 rna, Sh3rf1 rna, Zranb2 rna, Sec24c rna, Recql5 rna, Psmd6 rna, Parl rna, Rsl24d1 rna, Rnf5 rna, Mdn1 rna, Rab4b rna, Rexo1 rna, Thumpd3 rna, Atp13a2 rna, Pou2af1 rna, Timm23 rna, Chd3 rna, Tmbim6 rna, Ifrd2 rna, Srsf5 rna, Gnas rna, Smg5 rna, Hnrnpab rna, Mal rna, Pex19 rna, Srpr rna, Rnf4 rna, Olfr1163 rna, Traf2 rna, Bap1 rna, Aspa rna, Shisa5 rna, Acaca rna, Ddx50 rna, Olfr684 rna, Rbx1 rna, Coq6 rna, Dtnb rna, Eif4g1 rna, Morc2a rna, Opn5 rna, Anapc2 rna, Lrrc33 rna, Rabggtb rna, Pdia6 rna, Tcf3 rna, Glt8d1 rna, Wdr61 rna, Inhbb rna, Adnp2 rna, Ilf3 rna, Ubp1 rna, Ranbp3 rna, R3hdm1 rna, Mcm7 rna, Xrn2 rna, Hiat1 rna, Mcm4 rna, Pa2g4 rna, P2rx4 rna, Dand5 rna, Slc29a1 rna, Elovl1 rna, Ccna2 rna, Rbm38 rna, Dtymk rna, Appbp2 rna, ORF61 rna, Mef2d rna, Mkrn1 rna, Tkt rna, Ddx49 rna, Dgkz rna, Amy1 rna, Nat10 rna, Ankzf1 rna, Cabin1 rna, Ptp4a2 rna, Lactb2 rna, Pml rna, Imp3 rna, Polr2d rna, Bst2 rna, Emd rna, 2010204K13Rik rna, D4Wsu53e rna, Lrrc71 rna, Rcl1 rna, Arhgap23 rna, Ahcy rna, Bhlhe40 rna, Cyb5r1 rna, Bag3 rna, Ivns1abp rna, Lphn1 rna, Ak2 rna, Spcs3 rna, Tug1 rna, Nedd8 rna, B4galt1 rna, Pitpnm2 rna, 2410001C21Rik rna, Actc1 rna, Rasal1 rna, Rnf123 rna, TDPOZ1 rna, 1300001I01Rik rna, Xrcc6bp1 rna, Rer1 rna, Cyb5b rna, Pcnp rna, Stmn1 rna, Nup62 rna, Gna11 rna, Ncapd2 rna, Dpp7 rna, Vipas39 rna, Arfgap1 rna, Cd72 rna, Mll2 rna, Klhdc2 rna, Mll3 rna, Rmnd1 rna, 2810008D09Rik rna, Wdr77 rna, Slc35c2 rna, Tlk2 rna, Pdcd6 rna, Irf3 rna, Rgl2 rna, Rrnad1 rna, Clk1 rna, BC005624 rna, Zcchc17 rna, Fermt3 rna, Dync1li1 rna, Ing4 rna, Ace rna, Mettl22 rna, Tef rna, Dnaja3 rna, Pafah1b3 rna, Pdcd11 rna, Atp2a1 rna, Sall1 rna, Ctsa rna, Atg4d rna, Rbm6 rna, Slc25a12 rna, Psmb7 rna, Dctn2 rna, Ino80 rna, Chtop rna, Fbxl3 rna, Bmi1 rna, Csnk1d rna, Arl1 rna, Clcn4-2 rna, Tuba3a rna, Oxct1 rna, Trim25 rna, Tbc1d23 rna, Pnp rna, Mbtd1 rna, Trim11 rna, Akt3 rna, Kif1c rna, Prpsap1 rna, Smap2 rna, Larp1 rna, Olfr456 rna, Supt4h1 rna, Spata2 rna, Uhrf1bp1l rna, Sae1 rna). rna immunoprecipitation, B cell, spleen, PMID 23553835